guaiacol biosynthesis (MetaCyc pathway; reactions matched in BKMS-react)

- catechol O-methyltransferase (EC 2.1.1.6) [Homo sapiens COMT, TOMT; Mus musculus Comt, Tomt]; caffeate O-methyltransferase (EC 2.1.1.68) [Arabidopsis thaliana OMT1]: S-adenosyl-L-methionine + a catechol = S-adenosyl-L-homocysteine + a guaiacol
   note: natural substrates
   ids: KEGG R00827,R07330; MetaCyc CATECHOL-O-METHYLTRANSFERASE-RXN,RXN18C3-60; SABIO-RK 1168; BRENDA BR40583
Gene names in square brackets are Swiss-Prot proteins with that EC number.